MSL2 (Homo sapiens): relations recorded in Comparative Toxicogenomics Database
This database curates links between chemicals and genes. Its gene-to-gene pairs are inferred by rule, often only because both genes are linked to the same chemical, so the cited papers may not show a direct effect.

MSL2 is affected by 2-palmitoylglycerol [PMID 37199045]; CGP 52608 [PMID 28238834]; FR900359 [PMID 37730182]; Lactic Acid [PMID 30851411]; aflatoxin B1 [PMID 27153756]; aristolochic acid A [PMID 33212167]; benzene [PMID 19162166]; benzo[a]pyrene diol epoxide I [PMID 19150397, 20382639]; butanal [PMID 26079696]; cisplatin [PMID 27594783]; doxorubicin [PMID 29803840]; formaldehyde [PMID 20655997]; fulvestrant [PMID 31601247]; paracetamol [PMID 22230336]; testosterone [PMID 33359661]; testosterone enanthate [PMID 17440010]; urethane [PMID 28818685]; valproic acid [PMID 21427059, 23179753, 25979313, 27188386, 28001369].
MSL2 is in a complex with RORA.